MNXR117176: chloride peroxygenase

Reaction: an organic molecule + hypochlorous acid = an organochlorine compound + H2O
Not balanced or not checked.
Compounds:
- an organic molecule (MNXM159039; metacycM:RH-Group), H4*, charge 0, SMILES [H][*]([H])([H])[H]
- hypochlorous acid (MNXM733724; chebi:24757), HClO, charge 0, SMILES [H]OCl
- an organochlorine compound (named as in the source reaction)
- H2O (WATER; mnx:WATER), H2O, charge 0, SMILES [H]O[H]
EC numbers: 1.11.2

The same reaction in each source database:
- MetaCyc RXN-11817 (chloride peroxygenase): an organic molecule + hypochlorous acid = an organochlorine compound + H2O
